Reaction: HCl + 1,2,4-Trichlorobenzene <-> 1,3,4,6-Tetrachloro-1,4-cyclohexadiene (SABIO-RK)